Prkci: innate immunity interactions
Curated in InnateDB. Organism: Mus musculus.

Complex of 3 interactors (phosphorylation reaction; Prkci as enzyme, LLGL2 as enzyme target). protein kinase assay, epithelial cell, embryonic kidney cell line, PMID 12725730
Complex of 3 interactors (physical association). anti bait coimmunoprecipitation, epithelial cell, PMID 12725730
Complex of 3 interactors (physical association). anti tag coimmunoprecipitation, kidney cell line, PMID 12813044
Complex of 5 interactors (physical association). anti bait coimmunoprecipitation, epithelial cell, PMID 12725730
LLGL2 interacts with Prkci (physical association). anti tag coimmunoprecipitation, epithelial cell, embryonic kidney cell line, PMID 12725730
PARD6B interacts with Prkci (physical association). far western blotting, epithelial cell, embryonic kidney cell line, PMID 12725730
Phosphorylation of Llgl1 by Prkci (phosphorylation reaction; Prkci as enzyme, Llgl1 as enzyme target). protein kinase assay, embryonic kidney cell line, PMID 12629547
Phosphorylation of LLGL2 by Prkci (phosphorylation reaction; Prkci as enzyme, LLGL2 as enzyme target). protein kinase assay, PMID 12725730
Prkci interacts with Pard3 (physical association). anti bait coimmunoprecipitation, PMID 9763423
Prkci physically interacts with Pard6a (physical interaction). two hybrid, PMID 12813044; anti tag coimmunoprecipitation, PMID 12813044; affinity chromatography technology, PMID 10934475